Phenobarbital (part 5 of 7)
Mus musculus, Comparative Toxicogenomics Database, MeSH D010634

- NR1I3 protein affects the reaction [Phenobarbital results in increased expression of ISYNA1 mRNA] (PMID 19482888)
- NR1I3 protein affects the reaction [Phenobarbital results in decreased expression of ITIH5 mRNA] (PMID 19482888)
- NR1I3 protein affects the reaction [Phenobarbital results in increased expression of ITPR3 mRNA] (PMID 19482888)
- NR1I3 protein affects the reaction [Phenobarbital results in increased expression of JPT1 mRNA] (PMID 19482888)
- [Diethylnitrosamine co-treated with Phenobarbital] results in increased expression of JUN protein (PMID 10425313)
- NR1I3 protein affects the reaction [Phenobarbital results in increased expression of JUN mRNA] (PMID 19482888)
- NR1I3 protein promotes the reaction [Phenobarbital results in increased expression of JUN mRNA] (PMID 19482888)
- NR1I3 protein promotes the reaction [Phenobarbital results in decreased expression of JUNB mRNA] (PMID 19850644)
- NR1I3 protein affects the reaction [Phenobarbital results in increased expression of JUND mRNA] (PMID 19482888)
- [Diethylnitrosamine co-treated with Phenobarbital] results in increased expression of KCNK1 mRNA (PMID 24535843)
- KCNK1 results in decreased susceptibility to Phenobarbital (PMID 23291559)
- NR1I3 gene mutant form inhibits the reaction [Phenobarbital promotes the reaction [RXRA protein binds to KCNK1 promoter]] (PMID 23291559)
- NR1I3 gene mutant form inhibits the reaction [Phenobarbital results in increased expression of KCNK1 mRNA] (PMID 23291559)
- NR1I3 protein affects the reaction [Phenobarbital results in increased expression of KCNK1 mRNA] (PMID 19482888)
- Phenobarbital promotes the reaction [NR1I3 protein binds to KCNK1 promoter] (PMID 23291559)
- Phenobarbital promotes the reaction [RXRA protein binds to KCNK1 promoter] (PMID 23291559)
- NR1I3 protein affects the reaction [Phenobarbital results in decreased expression of KCNK6 mRNA] (PMID 19482888)
- NR1I3 protein affects the reaction [Phenobarbital results in decreased expression of KCNN2 mRNA] (PMID 19482888)
- [Diethylnitrosamine co-treated with Phenobarbital] results in decreased expression of KCNT2 mRNA (PMID 24535843)
- NR1I3 protein affects the reaction [Phenobarbital results in decreased expression of KCTD12 mRNA] (PMID 19482888)
- NR1I3 protein affects the reaction [Phenobarbital results in increased expression of KCTD17 mRNA] (PMID 19482888)
- NR1I3 protein affects the reaction [Phenobarbital results in increased expression of KIF1A mRNA] (PMID 19482888)
- [Diethylnitrosamine co-treated with Phenobarbital] results in increased expression of KIF20A mRNA (PMID 24535843)
- NR1I3 protein affects the reaction [Phenobarbital results in increased expression of KIF22 mRNA] (PMID 19482888)
- NR1I3 protein affects the reaction [Phenobarbital results in increased expression of KIF26B mRNA] (PMID 19482888)
- [Diethylnitrosamine co-treated with Phenobarbital] results in increased expression of KLF6 mRNA (PMID 24535843)
- NR1I3 protein affects the reaction [Phenobarbital results in increased expression of KLHL23 mRNA] (PMID 19482888)
- NR1I3 protein affects the reaction [Phenobarbital results in decreased expression of KLHL24 mRNA] (PMID 19482888)
- NR1I3 protein affects the reaction [Phenobarbital results in decreased expression of KLKB1 mRNA] (PMID 19482888)
- NR1I3 protein affects the reaction [Phenobarbital results in decreased expression of KMO mRNA] (PMID 19482888)
- NR1I3 protein affects the reaction [Phenobarbital results in increased expression of KRT18 mRNA] (PMID 19482888)
- NR1I3 protein affects the reaction [Phenobarbital results in increased expression of KRT19 mRNA] (PMID 19482888)
- [Diethylnitrosamine co-treated with Phenobarbital] results in increased expression of KRT4 mRNA (PMID 24535843)
- [Methionine co-treated with Choline co-treated with Folic Acid co-treated with Betaine co-treated with Vitamin B 12 co-treated with Zinc co-treated with Phenobarbital] results in increased expression of KRT4 mRNA (PMID 33549593)
- NR1I3 protein affects the reaction [Phenobarbital results in increased expression of KRT79 mRNA] (PMID 19482888)
- NR1I3 protein affects the reaction [Phenobarbital results in increased expression of KRT8 mRNA] (PMID 19482888)
- [Phenobarbital co-treated with Diethylnitrosamine co-treated with Pregnenolone Carbonitrile] results in increased expression of KRT8 mRNA (PMID 33398415)
- NR1I3 protein affects the reaction [Phenobarbital results in decreased expression of KYAT1 mRNA] (PMID 19482888)
- NR1I3 protein affects the reaction [Phenobarbital results in decreased expression of KYNU mRNA] (PMID 19482888)
- [Diethylnitrosamine co-treated with Phenobarbital] results in decreased expression of LAMA3 mRNA (PMID 24535843)
- NR1I3 protein affects the reaction [Phenobarbital results in increased expression of LARGE1 mRNA] (PMID 19482888)
- [Diethylnitrosamine co-treated with Phenobarbital] results in increased expression of LCN2 mRNA (PMID 24535843)
- NR1I3 protein affects the reaction [Phenobarbital results in increased expression of LCORL mRNA] (PMID 19482888)
- NR1I3 protein affects the reaction [Phenobarbital results in increased expression of LDHB mRNA] (PMID 19482888)
- [Diethylnitrosamine co-treated with Phenobarbital] results in increased expression of LECT2 mRNA (PMID 24535843)
- NR1I3 protein affects the reaction [Phenobarbital results in increased expression of LECT2 mRNA] (PMID 19482888)
- [Diethylnitrosamine co-treated with Phenobarbital] results in decreased expression of LEPR mRNA (PMID 24535843)
- [Diethylnitrosamine co-treated with Phenobarbital] results in increased expression of LGALS3 mRNA (PMID 24535843)
- NR1I3 protein affects the reaction [Phenobarbital results in increased expression of LGALS3 mRNA] (PMID 19482888)
- [Diethylnitrosamine co-treated with Phenobarbital] results in increased expression of LGR5 mRNA (PMID 24535843)
- NR1I3 protein affects the reaction [Phenobarbital results in increased expression of LGR5 mRNA] (PMID 19482888)
- [Diethylnitrosamine co-treated with Phenobarbital] results in decreased expression of LHX2 mRNA (PMID 24535843)
- NR1I3 protein affects the reaction [Phenobarbital results in increased expression of LHX6 mRNA] (PMID 19482888)
- NR1I3 protein affects the reaction [Phenobarbital results in increased expression of LIG1 mRNA] (PMID 19482888)
- NR1I3 protein affects the reaction [Phenobarbital results in increased expression of LIMK1 mRNA] (PMID 19482888)
- NR1I3 protein affects the reaction [Phenobarbital results in increased expression of LIPG mRNA] (PMID 19482888)
- NR1I3 protein affects the reaction [Phenobarbital results in increased expression of LMNA mRNA] (PMID 19482888)
- NR1I3 protein affects the reaction [Phenobarbital results in decreased expression of LMO4 mRNA] (PMID 19482888)
- NR1I3 protein affects the reaction [Phenobarbital results in increased expression of LMO7 mRNA] (PMID 19482888)
- [Diethylnitrosamine co-treated with Phenobarbital] results in decreased expression of LMOD3 mRNA (PMID 24535843)
- NR1I3 protein promotes the reaction [Phenobarbital results in decreased expression of LPIN1 mRNA] (PMID 19850644)
- NR1I3 protein promotes the reaction [Phenobarbital results in decreased expression of LPIN2 mRNA] (PMID 19850644)
- NR1I3 protein affects the reaction [Phenobarbital results in increased expression of LPIN3 mRNA] (PMID 19482888)
- [Diethylnitrosamine co-treated with Phenobarbital] results in increased expression of LPL mRNA (PMID 24535843)
- NR1I3 protein affects the reaction [Phenobarbital results in increased expression of LPL mRNA] (PMID 19482888)
- [Diethylnitrosamine co-treated with Phenobarbital] results in decreased expression of LRAT mRNA (PMID 24535843)
- [Methionine co-treated with Choline co-treated with Folic Acid co-treated with Betaine co-treated with Vitamin B 12 co-treated with Zinc co-treated with Phenobarbital] results in increased expression of LRATD1 mRNA (PMID 33549593)
- NR1I3 affects the reaction [Phenobarbital results in increased expression of LRATD1 mRNA] (PMID 21424122)
- NR1I3 protein affects the reaction [Phenobarbital results in increased expression of LRATD1 mRNA] (PMID 19482888)
- NR1I3 protein affects the reaction [Phenobarbital results in increased expression of LRATD2 mRNA] (PMID 19482888)
- NR1I3 protein affects the reaction [Phenobarbital results in decreased expression of LRIT1 mRNA] (PMID 19482888)
- NR1I3 protein affects the reaction [Phenobarbital results in increased expression of LRP11 mRNA] (PMID 19482888)
- [Methionine co-treated with Choline co-treated with Folic Acid co-treated with Betaine co-treated with Vitamin B 12 co-treated with Zinc co-treated with Phenobarbital] results in increased expression of LRRC24 mRNA (PMID 33549593)
- NR1I3 protein affects the reaction [Phenobarbital results in increased expression of LRRC24 mRNA] (PMID 19482888)
- [Diethylnitrosamine co-treated with Phenobarbital] results in increased expression of LRRC39 mRNA (PMID 24535843)
- [Diethylnitrosamine co-treated with Phenobarbital] results in decreased expression of LRTM1 mRNA (PMID 24535843)
- NR1I3 protein affects the reaction [Phenobarbital results in increased expression of LSS mRNA] (PMID 19482888)
- NR1I3 protein affects the reaction [Phenobarbital results in decreased expression of LTBP4 mRNA] (PMID 19482888)
- NR1I3 protein affects the reaction [Phenobarbital results in decreased expression of LUM mRNA] (PMID 19482888)
- [Diethylnitrosamine co-treated with Phenobarbital] results in increased expression of LY6D mRNA (PMID 24535843)
- NR1I3 protein affects the reaction [Phenobarbital results in increased expression of LY6D mRNA] (PMID 19482888)
- NR1I3 protein affects the reaction [Phenobarbital results in increased expression of LY96 mRNA] (PMID 19482888)
- NR1I3 protein affects the reaction [Phenobarbital results in increased expression of LYVE1 mRNA] (PMID 19482888)
- NR1I3 protein affects the reaction [Phenobarbital results in decreased expression of LYZ2 mRNA] (PMID 19482888)
- [Diethylnitrosamine co-treated with Phenobarbital] results in increased expression of MAB21L3 mRNA (PMID 24535843)
- NR1I3 protein affects the reaction [Phenobarbital results in increased expression of MAB21L3 mRNA] (PMID 19482888)
- NR1I3 protein affects the reaction [Phenobarbital results in decreased expression of MACROD1 mRNA] (PMID 19482888)
- [Diethylnitrosamine co-treated with Phenobarbital] results in increased expression of MAD2L1 mRNA (PMID 24535843)
- NR1I3 protein affects the reaction [Phenobarbital results in increased expression of MAD2L1 mRNA] (PMID 19482888)
- NR1I3 protein affects the reaction [Phenobarbital results in decreased expression of MAFB mRNA] (PMID 19482888)
- NR1I3 protein affects the reaction [Phenobarbital results in increased expression of MAFF mRNA] (PMID 19482888)
- NR1I3 protein affects the reaction [Phenobarbital results in increased expression of MAFK mRNA] (PMID 19482888)
- NR1I3 protein affects the reaction [Phenobarbital results in increased expression of MAGED2 mRNA] (PMID 19482888)
- NR1I3 protein affects the reaction [Phenobarbital results in decreased expression of MAGIX mRNA] (PMID 19482888)
- NR1I3 protein affects the reaction [Phenobarbital results in increased expression of MAL mRNA] (PMID 19482888)
- [Diethylnitrosamine co-treated with Phenobarbital] results in decreased expression of MAMDC2 mRNA (PMID 24535843)
- NR1I3 protein affects the reaction [Phenobarbital results in decreased expression of MAMDC2 mRNA] (PMID 19482888)
- NR1I3 protein affects the reaction [Phenobarbital results in decreased expression of MANSC1 mRNA] (PMID 19482888)
- [Diethylnitrosamine co-treated with Phenobarbital] results in increased expression of MAOA mRNA (PMID 24535843)
- NR1I3 protein affects the reaction [Phenobarbital results in increased expression of MAOA mRNA] (PMID 19482888)
- NR1I3 protein affects the reaction [Phenobarbital results in increased expression of MAPK3 mRNA] (PMID 19482888)
- NR1I3 protein promotes the reaction [Phenobarbital results in increased expression of MAPK3 mRNA] (PMID 19482888)
- [Diethylnitrosamine co-treated with Phenobarbital] results in decreased expression of MARVELD3 mRNA (PMID 24535843)
- NR1I3 protein affects the reaction [Phenobarbital results in increased expression of MAT2A mRNA] (PMID 19482888)
- Phenobarbital inhibits the reaction [Lithocholic Acid affects the localization of MCL1 protein] (PMID 19433268)
- Phenobarbital inhibits the reaction [Lithocholic Acid results in increased expression of MCL1 mRNA] (PMID 19433268)
- NR1I3 protein affects the reaction [Phenobarbital results in decreased expression of MCM10 mRNA] (PMID 19482888)
- NR1I3 protein affects the reaction [Phenobarbital results in increased expression of MCM2 mRNA] (PMID 19482888)
- [Phenobarbital co-treated with Pregnenolone Carbonitrile] results in increased expression of MCM2 mRNA (PMID 23626729)
- [Methionine co-treated with Choline co-treated with Folic Acid co-treated with Betaine co-treated with Vitamin B 12 co-treated with Zinc co-treated with Phenobarbital] results in increased expression of MCM5 mRNA (PMID 33549593)
- NR1I3 protein affects the reaction [Phenobarbital results in increased expression of MCM5 mRNA] (PMID 19482888)
- [Methionine co-treated with Choline co-treated with Folic Acid co-treated with Betaine co-treated with Vitamin B 12 co-treated with Zinc co-treated with Phenobarbital] results in increased expression of MCM6 mRNA (PMID 33549593)
- NR1I3 protein affects the reaction [Phenobarbital results in increased expression of MCM6 mRNA] (PMID 19482888)
- NR1I3 protein affects the reaction [Phenobarbital results in increased expression of MDM2 mRNA] (PMID 19482888)
- NR1I3 protein promotes the reaction [Phenobarbital results in increased expression of MDM2 mRNA] (PMID 19482888)
- MED1 gene mutant form results in increased susceptibility to Phenobarbital (PMID 16109766)
- MED1 protein promotes the reaction [Phenobarbital results in increased localization of and results in increased activity of NR1I3 protein] (PMID 16109766)
- NR1I2 protein affects the reaction [Phenobarbital results in increased expression of MEG3 mRNA] (PMID 23091169)
- NR1I3 protein affects the reaction [Phenobarbital results in increased expression of MEG3 mRNA] (PMID 19482888, 23091169)
- NR1I3 protein affects the reaction [Phenobarbital results in increased expression of MEIG1 mRNA] (PMID 19482888)
- NR1I3 protein affects the reaction [Phenobarbital results in increased expression of METTL27 mRNA] (PMID 19482888)
- NR1I3 protein affects the reaction [Phenobarbital results in increased expression of MFGE8 mRNA] (PMID 19482888)
- [Diethylnitrosamine co-treated with Phenobarbital] results in decreased expression of MFSD2A mRNA (PMID 24535843)
- NR1I3 protein affects the reaction [Phenobarbital results in decreased expression of MFSD9 mRNA] (PMID 19482888)
- MGAT3 protein affects the susceptibility to [Diethylnitrosamine co-treated with Phenobarbital] (PMID 14633700)
- NR1I3 protein affects the reaction [Phenobarbital results in decreased expression of MGMT mRNA] (PMID 19482888)
- [Methionine co-treated with Choline co-treated with Folic Acid co-treated with Betaine co-treated with Vitamin B 12 co-treated with Zinc co-treated with Phenobarbital] results in increased expression of MICAL1 mRNA (PMID 33549593)
- NR1I3 protein affects the reaction [Phenobarbital results in decreased expression of MIS12 mRNA] (PMID 19482888)
- [Diethylnitrosamine co-treated with Phenobarbital] results in increased expression of MKI67 mRNA (PMID 24535843)
- [Methionine co-treated with Choline co-treated with Folic Acid co-treated with Betaine co-treated with Vitamin B 12 co-treated with Zinc co-treated with Phenobarbital] results in increased expression of MKI67 mRNA (PMID 33549593)
- NR1I3 protein affects the reaction [Phenobarbital results in increased expression of MKI67 mRNA] (PMID 19482888)
- NR1I3 protein affects the reaction [Phenobarbital results in increased expression of MKNK2 mRNA] (PMID 19482888)
- [Diethylnitrosamine co-treated with Phenobarbital] results in increased expression of MKRN2OS mRNA (PMID 24535843)
- NR1I3 protein affects the reaction [Phenobarbital results in increased expression of MLKL mRNA] (PMID 19482888)
- NR1I3 protein affects the reaction [Phenobarbital results in decreased expression of MMD mRNA] (PMID 19482888)
- NR1I3 protein affects the reaction [Phenobarbital results in increased expression of MME mRNA] (PMID 19482888)
- [Diethylnitrosamine co-treated with Phenobarbital] results in increased expression of MMP13 mRNA (PMID 24535843)
- NR1I3 protein affects the reaction [Phenobarbital results in increased expression of MMP13 mRNA] (PMID 19482888)
- NR1I3 protein affects the reaction [Phenobarbital results in increased expression of MMP19 mRNA] (PMID 19482888)
- [Diethylnitrosamine co-treated with Phenobarbital] results in decreased expression of MN1 mRNA (PMID 24535843)
- NR1I3 protein affects the reaction [Phenobarbital results in decreased expression of MN1 mRNA] (PMID 19482888)
- NR1I3 protein affects the reaction [Phenobarbital results in increased expression of MOGAT1 mRNA] (PMID 19482888)
- NR1I3 protein affects the reaction [Phenobarbital results in increased expression of MORC4 mRNA] (PMID 19482888)
- NR1I3 protein affects the reaction [Phenobarbital results in increased expression of MOXD1 mRNA] (PMID 19482888)
- NR1I3 protein affects the reaction [Phenobarbital results in increased expression of MPP1 mRNA] (PMID 19482888)
- NR1I3 protein affects the reaction [Phenobarbital results in increased expression of MPZL1 mRNA] (PMID 19482888)
- NR1I3 protein affects the reaction [Phenobarbital results in increased expression of MRAS mRNA] (PMID 19482888)
- NR1I3 protein affects the reaction [Phenobarbital results in decreased expression of MRC1 mRNA] (PMID 19482888)
- NR1I3 protein affects the reaction [Phenobarbital results in increased expression of MRPS18A mRNA] (PMID 19482888)
- NR1I3 protein affects the reaction [Phenobarbital results in increased expression of MRS2 mRNA] (PMID 19482888)
- [Diethylnitrosamine co-treated with Phenobarbital] results in decreased expression of MS4A4D mRNA (PMID 24535843)
- NR1I3 protein affects the reaction [Phenobarbital results in decreased expression of MS4A4D mRNA] (PMID 19482888)
- NR1I3 protein affects the reaction [Phenobarbital results in increased expression of MT1 mRNA] (PMID 19482888)
- NR1I3 protein affects the reaction [Phenobarbital results in increased expression of MT2 mRNA] (PMID 19482888)
- NR1I3 protein promotes the reaction [Phenobarbital results in decreased expression of MT2 mRNA] (PMID 19850644)
- NR1I3 protein affects the reaction [Phenobarbital results in increased expression of MT4 mRNA] (PMID 19482888)
- [Diethylnitrosamine co-treated with Phenobarbital] results in decreased expression of MTARC1 mRNA (PMID 24535843)
- NR1I3 protein affects the reaction [Phenobarbital results in decreased expression of MTARC1 mRNA] (PMID 19482888)
- NR1I3 protein affects the reaction [Phenobarbital results in decreased expression of MTFP1 mRNA] (PMID 19482888)
- [Diethylnitrosamine co-treated with Phenobarbital] results in increased expression of MTHFD2 mRNA (PMID 24535843)
- NR1I3 protein affects the reaction [Phenobarbital results in increased expression of MTHFD2 mRNA] (PMID 19482888)
- [Diethylnitrosamine co-treated with Phenobarbital] results in increased expression of MTMR11 mRNA (PMID 24535843)
- NR1I3 protein affects the reaction [Phenobarbital results in increased expression of MTMR11 mRNA] (PMID 19482888)
- [Diethylnitrosamine co-treated with Phenobarbital] results in decreased expression of MUP10 mRNA (PMID 24535843)
- [Diethylnitrosamine co-treated with Phenobarbital] results in decreased expression of MUP3 mRNA (PMID 24535843)
- [Diethylnitrosamine co-treated with Phenobarbital] results in decreased expression of MUP5 mRNA (PMID 24535843)
- NR1I3 protein affects the reaction [Phenobarbital results in increased expression of MVP mRNA] (PMID 19482888)
- NR1I3 protein affects the reaction [Phenobarbital results in increased expression of MYADM mRNA] (PMID 19482888)
- [Diethylnitrosamine co-treated with Phenobarbital] results in increased expression of MYC mRNA (PMID 24535843)
- [Diethylnitrosamine co-treated with Phenobarbital] results in increased expression of MYC protein (PMID 10425313)
- MYC gene results in increased susceptibility to Phenobarbital (PMID 8807143)
- NR1I3 protein affects the reaction [Phenobarbital results in increased expression of MYC mRNA] (PMID 19482888)
- NR1I3 protein promotes the reaction [Phenobarbital results in increased expression of MYC mRNA] (PMID 19482888)
- Phenobarbital inhibits the reaction [MYC protein results in increased expression of TRP53 protein] (PMID 10449034)
- [Diethylnitrosamine co-treated with Phenobarbital] results in increased expression of MYCN mRNA (PMID 24535843)
- NR1I3 protein affects the reaction [Phenobarbital results in decreased expression of MYLIP mRNA] (PMID 19482888)
- NR1I3 protein affects the reaction [Phenobarbital results in decreased expression of MYO1D mRNA] (PMID 19482888)
- NR1I3 protein affects the reaction [Phenobarbital results in increased expression of MYO5B mRNA] (PMID 19482888)
- NR1I3 protein affects the reaction [Phenobarbital results in increased expression of MYOT mRNA] (PMID 19482888)
- NR1I3 protein affects the reaction [Phenobarbital results in decreased expression of NAB2 mRNA] (PMID 19482888)
- NR1I3 protein affects the reaction [Phenobarbital results in increased expression of NABP1 mRNA] (PMID 19482888)
- NR1I3 protein affects the reaction [Phenobarbital results in increased expression of NAGK mRNA] (PMID 19482888)
- [Phenobarbital co-treated with 2-amino-3,8-dimethylimidazo(4,5-f)quinoxaline] results in decreased expression of NAT2 mRNA (PMID 23681119)
- NR1I3 protein affects the reaction [Phenobarbital results in increased expression of NAT8 mRNA] (PMID 19482888)
- NR1I3 protein affects the reaction [Phenobarbital results in decreased expression of NAT8F1 mRNA] (PMID 19482888)
- NR1I3 protein affects the reaction [Phenobarbital results in increased expression of NAT8F5 mRNA] (PMID 19482888)
- NR1I3 protein affects the reaction [Phenobarbital results in increased expression of NCALD mRNA] (PMID 19482888)
- [Diethylnitrosamine co-treated with Phenobarbital] results in increased expression of NCAPG2 mRNA (PMID 24535843)
- NR1I3 protein affects the reaction [Phenobarbital results in increased expression of NCAPG2 mRNA] (PMID 19482888)
- [Diethylnitrosamine co-treated with Phenobarbital] results in increased expression of NDRG1 mRNA (PMID 24535843)
- NR1I3 protein promotes the reaction [Phenobarbital results in increased expression of NDRG1 mRNA] (PMID 19850644)
- [Diethylnitrosamine co-treated with Phenobarbital] results in increased expression of NEAT1 mRNA (PMID 24535843)
- [Diethylnitrosamine co-treated with Phenobarbital] results in decreased expression of NEB mRNA (PMID 24535843)
- NR1I3 protein affects the reaction [Phenobarbital results in decreased expression of NEB mRNA] (PMID 19482888)
- NR1I3 protein affects the reaction [Phenobarbital results in increased expression of NEDD9 mRNA] (PMID 19482888)
- [Diethylnitrosamine co-treated with Phenobarbital] results in increased expression of NEK2 mRNA (PMID 24535843)
- NR1I3 protein affects the reaction [Phenobarbital results in increased expression of NEK2 mRNA] (PMID 19482888)
- NR1I3 protein affects the reaction [Phenobarbital results in increased expression of NENF mRNA] (PMID 19482888)
- NR1I3 protein affects the reaction [Phenobarbital results in increased expression of NET1 mRNA] (PMID 19482888)
- NR1I3 protein affects the reaction [Phenobarbital results in increased expression of NFE2 mRNA] (PMID 19482888)
- NFE2L2 gene mutant form inhibits the reaction [Phenobarbital results in increased expression of NQO1 mRNA] (PMID 24494203)
- NR1I3 gene mutant form inhibits the reaction [Phenobarbital results in increased activity of NFE2L2 protein] (PMID 30203046)
- NR1I3 protein affects the reaction [Phenobarbital results in increased expression of NFE2L2 mRNA] (PMID 19482888)
- NR1I3 protein affects the reaction [Phenobarbital results in decreased expression of NFIL3 mRNA] (PMID 19482888)
- NFKB1 results in increased susceptibility to Phenobarbital (PMID 17963809)
- [Diethylnitrosamine co-treated with Phenobarbital] results in increased expression of NID1 mRNA (PMID 24535843)
- NR1I3 protein affects the reaction [Phenobarbital results in increased expression of NID1 mRNA] (PMID 19482888)
- NR1I3 protein affects the reaction [Phenobarbital results in increased expression of NIPA1 mRNA] (PMID 19482888)
- NR1I3 protein affects the reaction [Phenobarbital results in increased expression of NKD1 mRNA] (PMID 19482888)
- NR1I3 protein promotes the reaction [Phenobarbital results in increased expression of NKD1 mRNA] (PMID 19482888)
- NR1I3 protein affects the reaction [Phenobarbital results in increased expression of NLN mRNA] (PMID 19482888)
- [Diethylnitrosamine co-treated with Phenobarbital] results in decreased expression of NNMT mRNA (PMID 24535843)
- NR1I3 protein affects the reaction [Phenobarbital results in decreased expression of NNMT mRNA] (PMID 19482888)
- NR1I3 protein affects the reaction [Phenobarbital results in increased expression of NOTUM mRNA] (PMID 19482888)
- [Diethylnitrosamine co-treated with Phenobarbital] results in increased expression of NPC1L1 mRNA (PMID 24535843)
- [Diethylnitrosamine co-treated with Phenobarbital] results in increased expression of NPDC1 mRNA (PMID 24535843)
- NR1I3 protein affects the reaction [Phenobarbital results in increased expression of NPDC1 mRNA] (PMID 19482888)
- NR1I3 protein affects the reaction [Phenobarbital results in increased expression of NPR2 mRNA] (PMID 19482888)
- [Diethylnitrosamine co-treated with Phenobarbital] results in increased expression of NPTX1 mRNA (PMID 24535843)
- NR1I3 protein affects the reaction [Phenobarbital results in increased expression of NPTX1 mRNA] (PMID 19482888)
- [Diethylnitrosamine co-treated with Phenobarbital] results in increased expression of NQO1 mRNA (PMID 24535843)
- NR1I3 protein affects the reaction [Phenobarbital results in increased expression of NQO1 mRNA] (PMID 19482888)
- NR1I3 protein affects the reaction [Phenobarbital results in decreased expression of NR1D1 mRNA] (PMID 19482888)
- Phenobarbital inhibits the reaction [Lithocholic Acid inhibits the reaction [NR1I3 protein results in increased expression of NR1H4 mRNA]] (PMID 19196849)
- NR1I2 affects the susceptibility to Phenobarbital (PMID 20403969)
- NR1I2 protein affects the reaction [Phenobarbital results in increased expression of RIAN mRNA] (PMID 23091169)
- NR1I3 affects the susceptibility to Phenobarbital (PMID 15492232, 20403969)
- NR1I3 gene mutant form inhibits the reaction [Phenobarbital results in increased expression of PON1 mRNA] (PMID 28218408)
- NR1I3 protein affects the reaction [[Diethylnitrosamine co-treated with Phenobarbital] results in increased expression of POR mRNA] (PMID 15492232)
- NR1I3 protein affects the reaction [Phenobarbital results in decreased expression of NRG4 mRNA] (PMID 19482888)
- NR1I3 protein affects the reaction [Phenobarbital results in decreased expression of NRP1 mRNA] (PMID 19482888)
- NR1I3 protein affects the reaction [Phenobarbital results in decreased expression of NUDT7 mRNA] (PMID 19482888)
- NR1I3 protein affects the reaction [Phenobarbital results in decreased expression of NXT2 mRNA] (PMID 19482888)
- NR1I3 protein affects the reaction [Phenobarbital results in decreased expression of OBP2A mRNA] (PMID 19482888)
- NR1I3 protein affects the reaction [Phenobarbital results in decreased expression of OGFRL1 mRNA] (PMID 19482888)
- NR1I3 protein affects the reaction [Phenobarbital results in decreased expression of OIT3 mRNA] (PMID 19482888)
- NR1I3 protein affects the reaction [Phenobarbital results in decreased expression of ONECUT1 mRNA] (PMID 19482888)
- NR1I3 protein affects the reaction [Phenobarbital results in decreased expression of OTC mRNA] (PMID 19482888)
- NR1I3 protein affects the reaction [Phenobarbital results in decreased expression of PAQR7 mRNA] (PMID 19482888)
- NR1I3 protein affects the reaction [Phenobarbital results in decreased expression of PBLD2 mRNA] (PMID 19482888)
- NR1I3 protein affects the reaction [Phenobarbital results in decreased expression of PCK1 mRNA] (PMID 19482888)
- NR1I3 protein affects the reaction [Phenobarbital results in decreased expression of PDCD4 mRNA] (PMID 19482888)
- NR1I3 protein affects the reaction [Phenobarbital results in decreased expression of PDE2A mRNA] (PMID 19482888)
